HBG1 (hemoglobin, gamma A)
Signalling relations curated in SPIKE. Organism: Homo sapiens.

Interacts with: GABARAPL2 (Y2H) [PMID 17145710, 17353931]